Organism: Pseudomonas aeruginosa LESB58
EC: 1.8.4.8
Copies in the complex: 2

Function
Reduction of activated sulfate into sulfite.

Reactions catalysed
Phosphoadenosine phosphosulfate + reduced thioredoxin => Sulfite + 2 Hydrogen Ion + Adenosine 3',5'-diphosphate + 2 oxidized thioredoxin 
Phosphoadenosine phosphosulfate + reduced thioredoxin => Sulfite + oxidized thioredoxin  + Hydrogen Ion + Adenosine 3',5'-diphosphate

Enzyme or complex:  3'-phospho-adenylylsulfate reductase (Phosphoadenosine phosphosulfate reductase, cysH, UniProt B7VBC3)